EC 3.2.2.1: purine nucleosidase

Other names: IAG-NH; IAG-nucleoside hydrolase; inosine-adenosine-guanosine preferring nucleoside hydrolase; N-D-ribosylpurine ribohydrolase; N-ribosyl purine ribohydrolase; nucleosidase; nucleosidase g; nucleoside hydrolase; purine beta-ribosidase; purine nucleoside hydrolase; purine ribonucleosidase; purine-specific nucleoside N-ribohydrolase; ribonucleoside hydrolase
Class: Hydrolases (EC 3.-.-.-) > Glycosylases (EC 3.2.-.-) > Hydrolyzing N-glycosyl compounds (EC 3.2.2.-)
Reaction catalysed:
- a purine D-ribonucleoside + H2O = a purine nucleobase + D-ribose
Rhea reactions: a purine D-ribonucleoside + H2O = a purine nucleobase + D-ribose (RHEA:23344)
Comments:
- The enzyme from the bacterium Ochrobactrum anthropi specifically catalyzes the irreversible N-riboside hydrolysis of purine nucleosides.
- Pyrimidine nucleosides, purine and pyrimidine nucleotides, NAD(+), NADP(+) and nicotinaminde mononucleotide are not substrates.
Cofactors recorded on its proteins: Ca(2+) (2)
Pathways recorded on its proteins:
- Purine metabolism; purine nucleoside salvage (1)

Swiss-Prot proteins (3 in 3 organisms):
- Arabidopsis thaliana (Mouse-ear cress): NSH3 (Q8RY23)
- Caenorhabditis elegans: Y43F8C.13 (Q9XWN7)
- Dictyostelium discoideum (Social amoeba): iunH (Q7KWM9)
